bed (ZFIN:ZDB-GENE-070117-2271)
Organism: Danio rerio
Type: Gene Ontology causal activity model

Annotated activities:
- ZDB-GENE-070117-2271 acts causally upstream of or within developmental pigmentation [mutant phenotype: PMID 9007256]